MIBiG BGC0002989: bulbiferamide A

Organism: Microbulbifer  sp. MLAF003 (NCBI taxon 3032582)
Biosynthetic class: NRPS, Type I (thioesterases P3339_18425; release by macrolactamization)
Locus: CP120232.1, positions 3843808-3862909. Evidence linking the locus to the compound: Correlation of genomic and metabolomic data [doi:10.1002/cbic.202300190]; Enzymatic assays [doi:10.1002/cbic.202300190]
Annotation: completeness unknown, quality high, entry pending.

Compounds
bulbiferamide A: C45H64N10O8, 872.5000 Da; class Macrocyclic; moieties Ureidohexapeptide; SMILES OC([C@H](NC(N[C@@H](CC(C)C)C(N[C@@H](CC1=CN(C([C@H](CC(C)C)NC([C@@H](NC([C@H]([C@@H](C)CC)N2)=O)CCCNC(N)=N)=O)=O)C3=C1C=CC=C3)C2=O)=O)=O)CC4=CC=CC=C4)=O; bioactivity: antiprotozoal at 4.1 micromolar, antitumor at 100.0 micromolar; structure evidence: NMR [doi:10.1002/cbic.202300190, doi:10.1021/acs.jnatprod.2c01083]; Mass spectrometry [doi:10.1002/cbic.202300190, doi:10.1021/acs.jnatprod.2c01083]; Chemical derivatisation [doi:10.1002/cbic.202300190]

Genes, in cluster order
P3339_18410 (WHI50396.1; 2175 aa, + strand): amino acid adenylation domain-containing protein. predicted role: biosynthetic; domain order Condensation_LCL - AMP-binding - PCP - Condensation_LCL - AMP-binding - PCP
P3339_18415 (WHI53516.1; 1058 aa, + strand): amino acid adenylation domain-containing protein. predicted role: biosynthetic; domain order Condensation_LCL - AMP-binding - PCP
P3339_18420 (232 aa, + strand): condensation domain-containing protein. predicted role: biosynthetic, additional; domain order Condensation_LCL
P3339_18425 (WHI53517.1; 905 aa, + strand): amino acid adenylation domain-containing protein. predicted role: biosynthetic; domain order AMP-binding - PCP - Thioesterase

Enzyme order: bulbA[A-T-C-A-T] -> bulbB[C-A-T-C-A-t] -> bulbC[C-A-T] -> bulbD[C]+bulbE[C] -> bulbE[A-T-TE] => bulbiferamide A [doi:10.1002/cbic.202300190]

References: doi:10.1002/cbic.202300190, doi:10.1021/acs.jnatprod.2c01083